C1a-C2a:*-*:C2c-C2y; C1b-C2x:O2b+*-*+C1z:C2b-C2x; C2b-C1x:*-*:C1b+C2c-C1x+C1z; C2c-C1z:*-C2x:C1a+C1a+C2b-C1a+C1a+C1x
KEGG reaction class RC02184 (atom-type changes at the reaction centre, the different atoms and the matched atoms)

[Substrate-product pairs]
  trans,trans-Farnesyl diphosphate / gamma-Humulene

[Reactions]
  trans,trans-Farnesyl diphosphate <=> gamma-Humulene + Diphosphate (R08540)

[Pathways]
  Sesquiterpenoid and triterpenoid biosynthesis (rn00909)
  Metabolic pathways (rn01100)
  Biosynthesis of secondary metabolites (rn01110)

[Orthologs]
  gamma-humulene synthase [EC:4.2.3.56] (K14186)
